ModelSEED biochemistry: compounds

2'-O-all-cis-5,9,12,15-octadecatetraenoyl-sulfoquinovosyldiacylglycerol (2'-18:4(5,9,12,15)/18:1(11Z)/16:0) (cpd30174): reaction: coniferonyl-coa + Sulfoquinovosyldiacylglycerol (1-(11Z)-octadecenoyl,2-hexadecanoyl, 18:1(11Z)/16:0) <=> CoA + 2'-O-all-cis-5,9,12,15-octadecatetraenoyl-sulfoquinovosyldiacylglycerol (2'-18:4(5,9,12,15)/18:1(11Z)/16:0) (rxn35084)
2'-O-all-cis-5,9,12,15-octadecatetraenoyl-sulfoquinovosyldiacylglycerol (2'-18:4(5,9,12,15)/18:3(9Z,12Z,15Z)/16:0) (cpd30177): reaction: 2 NADH + O2 + 2 H+ + 2'-O-all-cis-5,9,12,15-octadecatetraenoyl-sulfoquinovosyldiacylglycerol (2'-18:4(5,9,12,15)/18:2(9Z,12Z)/16:0) <=> 2 H2O + 2 NAD + 2'-O-all-cis-5,9,12,15-octadecatetraenoyl-sulfoquinovosyldiacylglycerol (2'-18:4(5,9,12,15)/18:3(9Z,12Z,15Z)/16:0) (rxn34866)
2'-O-all-cis-5,9,12-octadecatrienoyl-sulfoquinovosyldiacylglycerol (2'-18:3(5,9,12)/18:1(11Z)/16:0) (cpd30178): reaction: pinolenyl-coa + Sulfoquinovosyldiacylglycerol (1-(11Z)-octadecenoyl,2-hexadecanoyl, 18:1(11Z)/16:0) <=> CoA + 2'-O-all-cis-5,9,12-octadecatrienoyl-sulfoquinovosyldiacylglycerol (2'-18:3(5,9,12)/18:1(11Z)/16:0) (rxn35086)
2'-O-all-cis-5,9,12-octadecatrienoyl-sulfoquinovosyldiacylglycerol (2'-18:3(5,9,12)/18:3(9Z,12Z,15Z)/16:0) (cpd30181): reaction: 2 NADH + O2 + 2 H+ + 2'-O-all-cis-5,9,12-octadecatrienoyl-sulfoquinovosyldiacylglycerol (2'-18:3(5,9,12)/18:2(9Z,12Z)/16:0) <=> 2 H2O + 2 NAD + 2'-O-all-cis-5,9,12-octadecatrienoyl-sulfoquinovosyldiacylglycerol (2'-18:3(5,9,12)/18:3(9Z,12Z,15Z)/16:0) (rxn34868)
diacylglyceryl-N,N,N-trimethylhomoserine (16:0/18:1(11Z)) (cpd30257): reaction: 3 S-Adenosyl-L-methionine + diacylglycerolhomoserine (16:0/18:1(11Z)) <=> 3 S-Adenosyl-homocysteine + 3 H+ + diacylglyceryl-N,N,N-trimethylhomoserine (16:0/18:1(11Z)) (rxn35135)
diacylglyceryl-N,N,N-trimethylhomoserine (16:0/18:4(5Z,9Z,12Z,15Z)) (cpd30261): reaction: 2 NADH + O2 + 2 H+ + diacylglyceryl-N,N,N-trimethylhomoserine (16:0/18:3(5Z,9Z,12Z)) <=> 2 H2O + 2 NAD + diacylglyceryl-N,N,N-trimethylhomoserine (16:0/18:4(5Z,9Z,12Z,15Z)) (rxn34937)
diacylglyceryl-N,N,N-trimethylhomoserine (18:1(11Z)/18:1(11Z)) (cpd30262): reaction: 3 S-Adenosyl-L-methionine + diacylglycerolhomoserine (18:1(11Z)/18:1(11Z)) <=> 3 S-Adenosyl-homocysteine + 3 H+ + diacylglyceryl-N,N,N-trimethylhomoserine (18:1(11Z)/18:1(11Z)) (rxn35137)
diacylglyceryl-N,N,N-trimethylhomoserine (18:1(11Z)/18:4(5Z,9Z,12Z,15Z)) (cpd30266): reaction: 2 NADH + O2 + 2 H+ + diacylglyceryl-N,N,N-trimethylhomoserine (18:1(11Z)/18:3(5Z,9Z,12Z)) <=> 2 H2O + 2 NAD + diacylglyceryl-N,N,N-trimethylhomoserine (18:1(11Z)/18:4(5Z,9Z,12Z,15Z)) (rxn34939)
diacylglyceryl-N,N,N-trimethylhomoserine (18:3(9Z,12Z,15Z)/18:1(11Z)) (cpd30277): reaction: 2 NADH + O2 + 2 H+ + diacylglyceryl-N,N,N-trimethylhomoserine (18:2(9Z,12Z)/18:1(11Z)) <=> 2 H2O + 2 NAD + diacylglyceryl-N,N,N-trimethylhomoserine (18:3(9Z,12Z,15Z)/18:1(11Z)) (rxn34949)
diacylglyceryl-N,N,N-trimethylhomoserine (18:3(9Z,12Z,15Z)/18:1(9Z)) (cpd30278): reaction: 2 NADH + O2 + 2 H+ + diacylglyceryl-N,N,N-trimethylhomoserine (18:2(9Z,12Z)/18:1(9Z)) <=> 2 H2O + 2 NAD + diacylglyceryl-N,N,N-trimethylhomoserine (18:3(9Z,12Z,15Z)/18:1(9Z)) (rxn34950)
Loroxanthin (cpd30354): reaction: NADPH + O2 + H+ + Lutein <=> H2O + NADP + Loroxanthin (rxn34647)
methyl formate (cpd30369): reaction: 3 H+ + Pheophorbide a <=> Pyropheophorbide a + methyl formate (rxn35408)
1-octadecanoyl,2-(9Z,12Z)-octadecadienoyl-sn-glycerol 3-phosphate (cpd30424): reaction: H2O + phosphatidylethanolamine (18:0/18:2(9Z,12Z)) <=> H+ + Aminoethanol + 1-octadecanoyl,2-(9Z,12Z)-octadecadienoyl-sn-glycerol 3-phosphate (rxn35197)
1-octadecanoyl,2-(5Z,9Z,12Z)-octadecatrienoyl-sn-glycerol 3-phosphate (cpd30425): reaction: H2O + phosphatidylethanolamine (18:0/18:3(5Z,9Z,12Z)) <=> H+ + Aminoethanol + 1-octadecanoyl,2-(5Z,9Z,12Z)-octadecatrienoyl-sn-glycerol 3-phosphate (rxn35198)
1-octadecanoyl,2-(5Z,9Z,12Z,15Z)-octadecatetraenoyl-sn-glycerol 3-phosphate (cpd30426): reaction: H2O + phosphatidylethanolamine (18:0/18:4(5Z,9Z,12Z,15Z)) <=> H+ + Aminoethanol + 1-octadecanoyl,2-(5Z,9Z,12Z,15Z)-octadecatetraenoyl-sn-glycerol 3-phosphate (rxn35199)
1-(11Z)-octadecenoyl,2-(9Z,12Z)-octadecadienoyl-sn-glycerol 3-phosphate (cpd30432): reaction: H2O + phosphatidylethanolamine (18:1(11Z)/18:2(9Z,12Z)) <=> H+ + Aminoethanol + 1-(11Z)-octadecenoyl,2-(9Z,12Z)-octadecadienoyl-sn-glycerol 3-phosphate (rxn35201)
1-(11Z)-octadecenoyl,2-(5Z,9Z,12Z)-octadecatrienoyl-sn-glycerol 3-phosphate (cpd30433): reaction: H2O + phosphatidylethanolamine (18:1(11Z)/18:3(5Z,9Z,12Z)) <=> H+ + Aminoethanol + 1-(11Z)-octadecenoyl,2-(5Z,9Z,12Z)-octadecatrienoyl-sn-glycerol 3-phosphate (rxn35202)
1-(11Z)-octadecenoyl,2-(5Z,9Z,12Z,15Z)-octadecatetraenoyl-sn-glycerol 3-phosphate (cpd30434): reaction: H2O + phosphatidylethanolamine (18:1(11Z)/18:4(5Z,9Z,12Z,15Z)) <=> H+ + Aminoethanol + 1-(11Z)-octadecenoyl,2-(5Z,9Z,12Z,15Z)-octadecatetraenoyl-sn-glycerol 3-phosphate (rxn35203)
1-(9Z)-octadecenoyl,2-(9Z,12Z)-octadecadienoyl-sn-glycerol 3-phosphate (cpd30442): reaction: H2O + phosphatidylethanolamine (18:1(9Z)/18:2(9Z,12Z)) <=> H+ + Aminoethanol + 1-(9Z)-octadecenoyl,2-(9Z,12Z)-octadecadienoyl-sn-glycerol 3-phosphate (rxn35205)
1-(9Z)-octadecenoyl,2-(5Z,9Z,12Z)-octadecatrienoyl-sn-glycerol 3-phosphate (cpd30443): reaction: H2O + phosphatidylethanolamine (18:1(9Z)/18:3(5Z,9Z,12Z)) <=> H+ + Aminoethanol + 1-(9Z)-octadecenoyl,2-(5Z,9Z,12Z)-octadecatrienoyl-sn-glycerol 3-phosphate (rxn35206)
1-(9Z)-octadecenoyl,2-(5Z,9Z,12Z,15Z)-octadecatetraenoyl-sn-glycerol 3-phosphate (cpd30444): reaction: H2O + phosphatidylethanolamine (18:1(9Z)/18:4(5Z,9Z,12Z,15Z)) <=> H+ + Aminoethanol + 1-(9Z)-octadecenoyl,2-(5Z,9Z,12Z,15Z)-octadecatetraenoyl-sn-glycerol 3-phosphate (rxn35207)
1-(9Z,12Z)-octadecadienoyl,2-(5Z,9Z,12Z)-octadecatrienoyl-sn-glycerol 3-phosphate (cpd30445): reaction: H2O + phosphatidylethanolamine (18:2(9Z,12Z)/18:3(5Z,9Z,12Z)) <=> H+ + Aminoethanol + 1-(9Z,12Z)-octadecadienoyl,2-(5Z,9Z,12Z)-octadecatrienoyl-sn-glycerol 3-phosphate (rxn35208)
Phosphatidylglycerol (1-(11Z)-octadecenoyl,2-(3E)-hexadecenoyl, 18:1(11Z)/16:1(3E)) (cpd30486): reaction: 4 NADPH + O2 + Oxidizedferredoxin + Phosphatidylglycerol (1-(11Z)-octadecenoyl,2-hexadecanoyl, 18:1(11Z)/16:0) <=> 2 H2O + 4 NADP + Reducedferredoxin + Phosphatidylglycerol (1-(11Z)-octadecenoyl,2-(3E)-hexadecenoyl, 18:1(11Z)/16:1(3E)) (rxn35169)
Phosphatidylglycerol (1-(9Z)-octadecenoyl,2-(3E)-hexadecenoyl, 18:1(9Z)/16:1(3E)) (cpd30490): reaction: 4 NADPH + O2 + Oxidizedferredoxin + Phosphatidylglycerol (1-(9Z)-octadecenoyl,2-hexadecanoyl, 18:1(9Z)/16:0) <=> 2 H2O + 4 NADP + Reducedferredoxin + Phosphatidylglycerol (1-(9Z)-octadecenoyl,2-(3E)-hexadecenoyl, 18:1(9Z)/16:1(3E)) (rxn35170)
Phosphatidylglycerol (1-(9Z,12Z)-octadecadienoyl,2-(3E)-hexadecenoyl, 18:2(9Z,12Z)/16:1(3E)) (cpd30492): reaction: 4 NADPH + O2 + Oxidizedferredoxin + Phosphatidylglycerol (1-(9Z,12Z)-octadecadienoyl,2-hexadecanoyl, 18:2(9Z,12Z)/16:0) <=> 2 H2O + 4 NADP + Reducedferredoxin + Phosphatidylglycerol (1-(9Z,12Z)-octadecadienoyl,2-(3E)-hexadecenoyl, 18:2(9Z,12Z)/16:1(3E)) (rxn35171)
Phosphatidylglycerol (1-(9Z,12Z,15Z)-octadecatrienoyl,2-(3E)-hexadecenoyl, 18:3(9Z,12Z,15Z)/16:1(3E)) (cpd30494): reaction: 4 NADPH + O2 + Oxidizedferredoxin + Phosphatidylglycerol (1-(9Z,12Z,15Z)-octadecatrienoyl,2-hexadecanoyl, 18:3(9Z,12Z,15Z)/16:0) <=> 2 H2O + 4 NADP + Reducedferredoxin + Phosphatidylglycerol (1-(9Z,12Z,15Z)-octadecatrienoyl,2-(3E)-hexadecenoyl, 18:3(9Z,12Z,15Z)/16:1(3E)) (rxn35172)
Sulfoquinovosyldiacylglycerol (dihexadecanoyl, n-C16:0) (cpd30553): reaction: UDP-6-sulfoquinovose + 1,2-Diacyl-sn-glycerol dihexadecanoyl <=> UDP + H+ + Sulfoquinovosyldiacylglycerol (dihexadecanoyl, n-C16:0) (rxn35088)
Sulfoquinovosyldiacylglycerol (1-(9Z,12Z,15Z)-octadecatrienoyl,2-hexadecanoyl, 18:3(9Z,12Z,15Z)/16:0) (cpd30559): reaction: 4 NADPH + O2 + Oxidizedferredoxin + Sulfoquinovosyldiacylglycerol (1-(9Z,12Z)-octadecadienoyl,2-hexadecanoyl, 18:2(9Z,12Z)/16:0) <=> 2 H2O + 4 NADP + Reducedferredoxin + Sulfoquinovosyldiacylglycerol (1-(9Z,12Z,15Z)-octadecatrienoyl,2-hexadecanoyl, 18:3(9Z,12Z,15Z)/16:0) (rxn35091)
Protein L-tyrosine sulfate (cpd30613): reaction: 3-phosphoadenylylsulfate + L-Tyrosine <=> Adenosine 3-5-bisphosphate + Protein L-tyrosine sulfate (rxn35445)
omega hydroxy dodecanoate (n-C12:0) (cpd30623): reaction: O2 + ddca + Reduced flavoprotein (cytochrome P-450) <=> H2O + Oxidized flavoprotein (cytochrome P-450) + omega hydroxy dodecanoate (n-C12:0) (rxn34748)
omega hydroxy hexadecanoate (n-C16:0) (cpd30624): reaction: O2 + Palmitate + Reduced flavoprotein (cytochrome P-450) <=> H2O + Oxidized flavoprotein (cytochrome P-450) + omega hydroxy hexadecanoate (n-C16:0) (rxn34750)
omega hydroxy linoleate (18:2(9Z,12Z)) (cpd30625): reaction: O2 + Reduced flavoprotein (cytochrome P-450) + linoleic acid (all cis C18:2) n-6 <=> H2O + Oxidized flavoprotein (cytochrome P-450) + omega hydroxy linoleate (18:2(9Z,12Z)) (rxn34752)
omega hydroxy octadecenoate (18:1(9Z)) (cpd30626): reaction: O2 + Reduced flavoprotein (cytochrome P-450) + octadecenoate (18:1(9Z)) <=> H2O + Oxidized flavoprotein (cytochrome P-450) + omega hydroxy octadecenoate (18:1(9Z)) (rxn34751)
omega hydroxy tetradecanoate (n-C14:0) (cpd30627): reaction: O2 + Myristic acid + Reduced flavoprotein (cytochrome P-450) <=> H2O + Oxidized flavoprotein (cytochrome P-450) + omega hydroxy tetradecanoate (n-C14:0) (rxn34749)
Thioether (cpd30740): formula R2S, charge 0; SMILES *S*; synonyms a thioether; KEGG C00297; MetaCyc Thio-Ethers; reaction: O-Succinyl-L-homoserine + Thioether <=> Succinate + Homocysteine (rxn39103)
3-Phospho-DL-glycerate (cpd30741): formula C3H4O7P, charge -3, mass 186.0; SMILES O=C([O-])C(O)COP(=O)([O-])[O-]; InChIKey OSJPPGNTCRNQQC-UHFFFAOYSA-K; synonyms DL-Glycerate 3-phosphate; KEGG C00597
2-Hydroxybutanedioic acid (cpd30742): formula C4H4O5, charge -2, mass 134.0; SMILES O=C([O-])CC(O)C(=O)[O-]; InChIKey BJEPYKJPYRNKOW-UHFFFAOYSA-L; synonyms (RS)-malate; (RS)-malic acid; 2-hydroxybutanedioate; DL-apple acid; DL-malate; DL-malic acid; KEGG C00711; MetaCyc RS-Malate
3,4-Dihydroxycinnamic acid (cpd30744): formula C9H7O4, charge -1, mass 180.0; SMILES O=C([O-])/C=C/c1ccc(O)c(O)c1; InChIKey QAIPRVGONGVQAS-DUXPYHPUSA-M; synonyms (2E)-3-(3,4-dihydroxyphenyl)acrylate; (2E)-3-(3,4-dihydroxyphenyl)prop-2-enoate; (2E)-3-(3,4-dihydroxyphenyl)prop-2-enoic acid; (E)-caffeate; 3,4-Dihydroxy-trans-cinnamate; 3,4-dihydroxy-cinnamate; 3,4-dihydroxy-trans-cinnamate; trans-caffeate; KEGG C01197, C01481; MetaCyc CPD-676; ChEBI 57770; BiGG 34dhcinm; obsolete
DL-Tyrosine (cpd30745): formula C9H11NO3, charge 0, mass 181.0; SMILES [NH3+]C(Cc1ccc(O)cc1)C(=O)[O-]; InChIKey OUYCCCASQSFEME-UHFFFAOYSA-N; synonyms 2-Amino-3-(p-hydroxyphenyl)propionic acid; 3-(p-Hydroxyphenyl)alanine; KEGG C01536
Cephalexin monohydrate (cpd30747): formula C16H19N3O5S, charge 0; SMILES CC1=C(C(=O)[O-])N2C(=O)[C@@H](NC(=O)[C@H]([NH3+])c3ccccc3)[C@H]2SC1.O; InChIKey AVGYWQBCYZHHPN-CYJZLJNKSA-N; KEGG C08099
(5Z,9E,14Z)-(11R,12S)-8,11,12-Trihydroxyeicosa-5,9,14-trienoic acid (cpd30749): formula C20H33O5, charge -1, mass 354.0; SMILES CCCCC/C=C\C[C@H](O)[C@H](O)/C=C/C(O)C/C=C\CCCC(=O)[O-]; InChIKey WPLPEZUSILBTGP-CIQDQOFUSA-M; synonyms (5Z,9E,11R,12S,14Z)-8,11,12-trihydroxyicosa-5,9,14-trienoate; (5Z,9E,14Z)-(11R,12S)-8,11,12-Trihydroxyicosa-5,9,14-trienoic acid; (8,11R,12S)-trihydroxy-(5Z,9E,14Z)-eicosatrienoate; (8,11R,12S)-trihydroxy-(5Z,9E,14Z)-icosatrienoate(1-); trioxilin A3 anion; KEGG C14809; ChEBI 78100; reaction: H2O + (5Z,9E,14Z)-(11S,12S)-11,12-Epoxy-8-hydroxyeicosa-5,9,14-trienoic acid <=> (5Z,9E,14Z)-(11R,12S)-8,11,12-Trihydroxyeicosa-5,9,14-trienoic acid (rxn35582)
Nordephrine (cpd30752): formula C9H14NO3, charge 1, mass 183.0; SMILES CC([NH3+])C(O)c1ccc(O)c(O)c1; InChIKey GEFQWZLICWMTKF-UHFFFAOYSA-O; synonyms alpha-Methylnorepinephrine; KEGG C17925